Curated chemical-gene interactions, Comparative Toxicogenomics Database
Organism: Mus musculus

Interactions in context:
- [the compound results in decreased activity of DHFR protein] which results in increased susceptibility to Valproic Acid (PMID 8318756)

Compound: Trimethoprim (MeSH D014295)
